A human signalling or metabolic network element (an asterisk marks a variant)

Definition
EGF -> EGFR -> PLCG -> IP3 -> Ca2+ -> CALM == CAMK

Steps
1) EGF activates EGFR.
2) EGFR activates PLCG (PLCG1, PLCG2).
3) PLCG leads to IP3 (D-myo-Inositol 1, 4, 5-trisphosphate).
4) IP3 leads to Ca2+ (Calcium cation).
5) Ca2+ activates CALM (CALM1, CALM2, CALM3).
6) CALM forms a complex with CAMK (CAMK1, CAMK1D, CAMK1G, CAMK2A, CAMK2B, CAMK2D, CAMK2G, CAMK4).

Metabolites
  D-myo-Inositol 1,4,5-trisphosphate (C01245)
  Calcium cation (C00076)

Genes
  EGF; epidermal growth factor (GeneID 1950)
  EGFR; epidermal growth factor receptor (GeneID 1956)
  PLCG1; phospholipase C gamma 1 (GeneID 5335)
  PLCG2; phospholipase C gamma 2 (GeneID 5336)
  CALM1; calmodulin 1 (GeneID 801)
  CALM2; calmodulin 2 (GeneID 805)
  CALM3; calmodulin 3 (GeneID 808)
  CAMK1; calcium/calmodulin dependent protein kinase I (GeneID 8536)
  CAMK1D; calcium/calmodulin dependent protein kinase ID (GeneID 57118)
  CAMK1G; calcium/calmodulin dependent protein kinase IG (GeneID 57172)
  CAMK2A; calcium/calmodulin dependent protein kinase II alpha (GeneID 815)
  CAMK2B; calcium/calmodulin dependent protein kinase II beta (GeneID 816)
  CAMK2D; calcium/calmodulin dependent protein kinase II delta (GeneID 817)
  CAMK2G; calcium/calmodulin dependent protein kinase II gamma (GeneID 818)
  CAMK4; calcium/calmodulin dependent protein kinase IV (GeneID 814)

Name of this network: EGF-EGFR-PLCG-CAMK signaling pathway
KEGG network element N00026, Homo sapiens
Type: Reference

Network maps
  Glioma (nt06273)
  Calcium signaling (cancer) (nt06220)

Pathways
  Calcium signaling pathway (hsa04020)

References
  Roderick HL and Cook SJ. Ca2+ signalling checkpoints in cancer: remodelling Ca2+ for cancer cell proliferation and survival. Nat Rev Cancer 8:361-75 (2008) PMID:18432251
